CCSER2 (family with sequence similarity 190, member B)
Signalling relations curated in SPIKE. Organism: Homo sapiens.

Interacts with: BTN2A2 (Y2H) [PMID 16169070]; ATRX (Y2H) [PMID 16169070, 17145710]; EXOC1 (Y2H) [PMID 17043677, 17145710]; NDEL1 (Y2H) [PMID 17043677, 17145710]; TCEA2 (Y2H) [PMID 16169070, 17145710]; STX1A (Y2H) [PMID 16169070, 17145710]; PSMD11 (Y2H) [PMID 16169070, 17145710]; CRADD (Y2H) [PMID 16169070, 17145710]; GTF2H1 (Y2H) [PMID 16169070, 17145710]; OFD1 (Y2H) [PMID 16169070, 17145710]; RAD54L (Y2H) [PMID 16169070]